ModelSEED biochemistry: reactions without an EC number (Secondary Database) (part 7 of 15)

2686 reactions.

rxn10773 | UDP-N-glycolylmuramoyl-L-alanyl-D-glutamate synthetase | ATP + D-Glutamate + UDP-N-glycolylmuramoyl-L-alanine <=> ADP + Phosphate + H+ + UDP-N-glycolylmuramoyl-L-alanyl-D-glutamate | BiGG UGMAGS; not balanced as written (MI:C:3/H:5/N:1/O:1)
rxn10774 | UDP-N-glycolylmuramoyl-L-alanyl-D-glutamyl-meso-2,6-diaminopimelate synthetase | ATP + meso-2,6-Diaminopimelate + UDP-N-glycolylmuramoyl-L-alanyl-D-glutamate <=> ADP + Phosphate + H+ + UDP-N-glycolylmuramoyl-L-alanyl-D-gamma-glutamyl-meso-2,6-diaminopimelate | BiGG UGAGDS
rxn10775 | UDP-N-glycolylmuramoyl-L-alanyl-D-glutamyl-meso-2,6-diaminopimeloyl-D-alanyl-D-alanine synthetase | ATP + Ala-Ala + UDP-N-glycolylmuramoyl-L-alanyl-D-gamma-glutamyl-meso-2,6-diaminopimelate <=> ADP + Phosphate + H+ + UDP-N-glycolylmuramoyl-L-alanyl-D-glutamyl-meso-2,6-diaminopimeloyl-D-alanyl-D-alanine | BiGG UGMDDS2
rxn10776 | UDP-N-glycolylglucosamine-N-acetylmuramyl-(pentapeptide)pyrophosphoryl-undecaprenol N-acetylglucosamine transferase | UDP-N-acetylglucosamine + Undecaprenyl-diphospho-N-glycolylmuramoyl-L-alanyl-D-glutamyl-meso-2,6-diaminopimeloyl-D-alanyl-D-alanine <=> UDP + H+ + Undecaprenyl-diphospho-N-glycolylmuramoyl-(N-acetylglucosamine)-L-ala-D-glu-meso-2,6-diaminopimeloyl-D-ala-D-ala | BiGG UGGPT3
rxn10777 | Peptidoglycan-subunit-synthesis | Undecaprenyl-diphospho-N-acetylmuramoyl-(N-acetylglucosamine)-L-alanyl-D-glutamyl-L-lysyl-D-alanyl-D-alanine <=> H+ + Bactoprenyl diphosphate + peptidoglycan subunit (for Mycobacterium tuberculosis) | BiGG PPTGS_TB1; also called Peptidoglycan subunit synthesis
rxn10778 | phospho-N-glycolylmuramoyl-pentapeptide-transferase (meso-2,6-diaminopimelate) | Undecaprenylphosphate + UDP-N-glycolylmuramoyl-L-alanyl-D-glutamyl-meso-2,6-diaminopimeloyl-D-alanyl-D-alanine <=> UMP + Undecaprenyl-diphospho-N-glycolylmuramoyl-L-alanyl-D-glutamyl-meso-2,6-diaminopimeloyl-D-alanyl-D-alanine | BiGG PGPPT3
rxn10779 | Peptidoglycan-subunit-synthesis | Undecaprenyl-diphospho-N-acetylmuramoyl-(N-acetylglucosamine)-L-alanyl-gamma-D-glutamyl-L-lysyl-D-alanyl-D-alanine <=> H+ + Bactoprenyl diphosphate + peptidoglycan subunit (for Mycobacterium tuberculosis) | BiGG PPTGS_TB2; also called Peptidoglycan subunit synthesis
rxn10780 | UDP-N-glycolylmuramoyl-L-alanine synthetase | ATP + L-Alanine + UDP-N-glycolylmuramate <=> ADP + Phosphate + H+ + UDP-N-glycolylmuramoyl-L-alanine | BiGG UGMAS; not balanced as written (MI:C:-3/H:-5/N:-1/O:-1)
rxn10783 | decaprenyl-diphosphatase | H2O + all trans Decaprenyl diphosphate <=> Phosphate + (E,E,E,E,E,E,E,Z,Z) decaprenyl phosphate | BiGG DCPDP
rxn10784 | phosphoribose transferase (undecaprenyl phosphate) | PRPP + (E,E,E,E,E,E,E,Z,Z) decaprenyl phosphate <=> PPi + decaprenylphosphoryl-beta-D-5-phosphoribose | BiGG DCPT
rxn10786 | decaprenylphosphoryl ribose phosphate dephosphatase | H2O + decaprenylphosphoryl-beta-D-5-phosphoribose <=> Phosphate + decaprenylphosphoryl-beta-D-5-ribose | BiGG DCPDPP
rxn10787 | decaprenylphosphoryl  ribose, arabinofuranose isomerization | decaprenylphosphoryl-beta-D-5-ribose <=> decaprenylphosphoryl-beta-D-arabinofuranose | BiGG DCPE; also called decaprenylphosphoryl ribose, arabinofuranose isomerization
rxn10789 | sirohydrochlorin ferrochetalase (mycobactin) | Sirohydrochlorin + Iron(II) mycobactin T <=> 4 H+ + Siroheme + mycobactin T | BiGG SHCHF3; not balanced as written (MI:C:4/H:8)
rxn10790 | Ferrochelatase | Protoporphyrin + Iron(II) mycobactin T <=> Heme + 4 H+ + mycobactin T | BiGG FCLT2; not balanced as written (MI:C:4/H:8)
rxn10792 | cytochrome-c oxidase (2 protons) | 0.5 O2 + 2 Cytochrome c2+ <=> H2O + 2 Cytochrome c3+ | BiGG CYO1b
rxn10793 | dihydroorotic acid dehydrogenase (menaquinone 6) | S-Dihydroorotate + Menaquinone6 <=> Orotate + Menaquinol6 | BiGG DHORD3; also called dihydrooroticaciddehydrogenase-menaquinone6
rxn10794 | mycothiol reductase (glutathione exchange) | Oxidized glutathione + 2 mycothiol (reduced) <=> 2 GSH + mycothiol (oxidized - dimer) | BiGG MYCTR2; not balanced as written (MI:S:-1)
rxn10795 | peroxynitrite formation (spontanous) | NO + O2- => Nitrate | BiGG NO; also called peroxynitriteformation-spontanous
rxn10796 | mycothiol synthase | Acetyl-CoA + cys-1D-myo-inositol 2-deoxy-D-glucopyranoside <=> CoA + H+ + mycothiol (reduced) | BiGG MSHS
rxn10798 | Mycobactin Fe transfer | Iron(II) mycobactin T <=> 2 H+ + Fe+2 + mycobactin T | BiGG FETRANS; not balanced as written (MI:C:4/H:8)
rxn10799 | Quinone reductase | NADPH + H+ + Q <=> NADP + QH2 | BiGG QRr
rxn10800 | carbon monoxide dehydrogenase / acetyl-CoA synthase 2 | 2 H2O + 2 CO + Oxidized adrenodoxin <=> 2 CO2 + 2 H+ + Reduced adrenodoxin | BiGG CODH3; not balanced as written (CPDFORMERROR)
rxn10801 | 1D-myo-inositol 2-Acetamido-2-deoxy-D-glucopyranoside synthesis | N-Acetyl-D-glucosamine + Inositol 1-phosphate <=> Phosphate + 1D-myo-inositol 2-Acetamido-2-deoxy-D-glucopyranoside | BiGG IACGAMS
rxn10802 | conjugated mycothiol synthesis | bimane + mycothiol (reduced) <=> 2 H+ + bimane conjugated mycothiol (mtb) | BiGG BMNMSHS; not balanced as written (CI:2)
rxn10803 | mshfaldox hydrolysis (Mtb) | H2O + mycothiol conjugated aldehyde <=> Formate + H+ + mycothiol (reduced) | BiGG MSHOXH
rxn10804 | formyl-coa--CoA ligase | ATP + CoA + Formate <=> PPi + AMP + Formyl-CoA | BiGG FORMCOAL
rxn10805 | mycothiol dependent formaldehyde dehydrogenase | NAD + mycothiol conjugated methanol <=> NADH + H+ + mycothiol conjugated aldehyde | BiGG MDFDH
rxn10807 | 1D-myo-inositol 2-Acetamido-2-deoxy-D-glucopyranoside deacetylase | H2O + 1D-myo-inositol 2-Acetamido-2-deoxy-D-glucopyranoside <=> Acetate + 1D-myo-inositol 2-deoxy-D-glucopyranoside | BiGG IGAMD
rxn10808 | carboxymycobactin-Fe3-unloading | iron(III) chelated carboxymycobactin T (R=8 carbon, final carbon is carboxyl group) <=> Fe+3 + carboxymycobactin T (R=8 carbon, final carbon is carboxyl group) | BiGG CMCBTFU; also called carboxymycobactin Fe3 unloading; not balanced as written (MI:Fe:1/H:2|CI:3)
rxn10809 | conjugated glutathione amidase (Mtb) | H2O + bimane conjugated mycothiol (mtb) <=> acetyl-cystine-bimane + 1D-myo-inositol 2-deoxy-D-glucopyranoside | BiGG MSHAMID
rxn10810 | ferredoxin oxidoreductase | 2 NADP + Reduced adrenodoxin <=> 2 NADPH + Oxidized adrenodoxin | BiGG FRDO2r; not balanced as written (CPDFORMERROR)
rxn10812 | ferredoxin oxidoreductase | 2 NAD + Reduced adrenodoxin <=> 2 NADH + Oxidized adrenodoxin | BiGG FRDO3r; not balanced as written (CPDFORMERROR)
rxn10813 | cys-1D-myo-inositol 2-deoxy-D-glucopyranoside synthase | ATP + L-Cysteine + 1D-myo-inositol 2-deoxy-D-glucopyranoside <=> PPi + AMP + H+ + cys-1D-myo-inositol 2-deoxy-D-glucopyranoside | BiGG CIGAMS
rxn10814 | mycothiol reductase (nadp dependent) | NADP + 2 mycothiol (reduced) <=> NADPH + H+ + mycothiol (oxidized - dimer) | BiGG MYCTR; not balanced as written (MI:S:-1)
rxn10815 | maltooligosyltrehalose synthase | Maltoheptaose <=> maltooligosyltrehalose | BiGG MOTS
rxn10816 | thiazole synthesis from xylulose | L-Tyrosine + L-Cysteine + 1-Deoxy-D-xylulose => H2O + CO2 + NH3 + Pyruvate + 2 H+ + 4-Methyl-5--2-hydroxyethyl-thiazole + 4-Hydroxy-benzylalcohol | BiGG THZSN; also called thiazolesynthesisfromxylulose; not balanced as written (CI:2)
rxn10817 | maltooligosyltrehalose trehalohydrolase | H2O + maltooligosyltrehalose <=> TRHL + Maltopentaose | BiGG MOTH
rxn10843 | phthiocol oxygenase | 2 O2 + phthiocol (reduced) <=> 3 H+ + 2 O2- + phthiocol (oxidized) | BiGG PHTO
rxn10844 | menadione synthase | 2 NADH + 3 H+ + 1-4-Dihydroxy-2-naphthoate <=> 2 H2O + 2 NAD + Menadione | BiGG MNDNS2
rxn10845 | S-adenosylmethione | S-Adenosyl-L-methionine + 2-Demethylmenaquinone6 <=> S-Adenosyl-homocysteine + H+ + Menaquinone6 | BiGG AMMQT6
rxn10846 | 1,4-dihydroxy-2-naphthoate octaprenyltransferase | 1-4-Dihydroxy-2-naphthoate + Farnesylfarnesylgeraniol <=> CO2 + PPi + H+ + 2-Demethylmenaquinone6 | also called 1-4-dihydroxy-2-naphthoateoctaprenyltransferase; not balanced as written (MI:C:-10/H:-16|CI:2)
rxn10847 | phthiocol reductase (NAD) | NAD + phthiocol (reduced) <=> NADH + 2 H+ + phthiocol (oxidized) | BiGG PHTHCLR1
rxn10848 | menadione synthase | 2 NADPH + 3 H+ + 1-4-Dihydroxy-2-naphthoate <=> 2 H2O + 2 NADP + Menadione | BiGG MNDNS1
rxn10849 | phthiocol synthesis | NADPH + O2 + Menadione <=> H2O + NADP + phthiocol (oxidized) | BiGG PHTHCLS
rxn10850 | phthiocol reductase (NAD) | NADP + phthiocol (reduced) <=> NADPH + 2 H+ + phthiocol (oxidized) | BiGG PHTHCLR2
rxn10851 | S-adenosylmethione:2-demthylmenaquinone methyltransferase (menaquinone 8) | S-Adenosyl-L-methionine + H+ + 2-Demethylmenaquinone 8 => S-Adenosyl-homocysteine + Menaquinol 8 | not balanced as written (CI:-2)
rxn10854 | CDP-Diacylglycerol pyrophostatase (Saureus) | H2O + 0.02 CDPdiacylglycerol (Saureus) <=> CMP + 2 H+ + 0.02 phosphatidate (Saureus) | BiGG CDAPPA_SA; not balanced as written (CPDFORMERROR)
rxn10856 | Cardiolipin Synthase (Saureus) | 0.04 Phosphatidylglycerol (Saureus) <=> Glycerol + 0.02 Cardiolipin (Saureus) | BiGG CLPNS_SA; not balanced as written (CPDFORMERROR)
rxn10858 | Diacylglycerol kinase | ATP + 0.02 1,2-Daicylglycerol (Saureus) <=> ADP + H+ + 0.02 phosphatidate (Saureus) | BiGG DAGK_SA; not balanced as written (CPDFORMERROR)
rxn10859 | CDP-Diacylglycerol synthetase (Saureus) | CTP + H+ + 0.02 phosphatidate (Saureus) <=> PPi + 0.02 CDPdiacylglycerol (Saureus) | BiGG DASYN_SA; not balanced as written (CPDFORMERROR)
rxn10861 | Glucosyl Phosphoglycerol Combination (SA) | 2 glycerol teichoic acid (n=25), unlinked, + 2 glycerol teichoic acid (n=25), unlinked, unsubstituted + 2 glycerol teichoic acid (n=25), unlinked, D-ala substituted <=> Glucosyl Phosphoglycerol (SA) | BiGG GLCPcom_SA; not balanced as written (CPDFORMERROR)
rxn10863 | b-ketoacyl synthetase (Anteiso-C19:0) | 14 NADPH + 20 H+ + 7 Malonyl-CoA + 2-Methylbutyryl-CoA <=> 6 H2O + 14 NADP + 8 CoA + 7 CO2 + Fatty Acid (Anteiso-C19:0) | BiGG KAS19SA; not balanced as written (CPDFORMERROR)
rxn10864 | b-ketoacyl synthetase (C20:0) | 18 NADPH + Acetyl-CoA + 26 H+ + 9 Malonyl-CoA <=> 8 H2O + 18 NADP + 10 CoA + 9 CO2 + Fatty Acid (C20:0) | BiGG KAS20SA; not balanced as written (CPDFORMERROR)
rxn10866 | NALN6 | Phosphonoalanine + N-Acetyl-L-2-amino-6-oxopimelate reduced <=> 3-Phosphonopyruvate + N-acetyl-LL-2,6-diaminopimelate | BiGG NALN6; not balanced as written (CPDFORMERROR)
rxn10869 | D-octopine dehydrogenase | H2O + NADP + Octopine <=> NADPH + Pyruvate + L-Arginine + H+ | dG'0 7.5 +/- 2.1 kcal/mol (dGPredictor); BiGG OCTD
rxn10870 | Phosphatidylalanine Synthase (SA) 2 | L-Alanine + 0.02 CDPdiacylglycerol (Saureus) <=> CMP + H+ + 0.02 Phosphatidylalanine_SA2 | BiGG PALASA_SA2; not balanced as written (CPDFORMERROR)
rxn10871 | Phosphatidate phosphatase | H2O + 0.02 phosphatidate (Saureus) <=> Phosphate + 0.02 1,2-Daicylglycerol (Saureus) | BiGG PAPA_SA; not balanced as written (CPDFORMERROR)
rxn10872 | Phosphatidic acid synthase (Saureus) | Glycerol-3-phosphate + 0.024 Palmitate + 0.116 ocdca + 0.004 Myristic acid + 0.013 fa1 + 0.15 fa11 + 0.35 fa12 + 0.169 fa3 + 0.792 fa4 + 0.033 fa6 + 0.186 Fatty Acid (Anteiso-C19:0) + 0.063 Fatty Acid (C20:0) <=> 0.02 phosphatidate (Saureus) | BiGG PASYN_SA; not balanced as written (CPDFORMERROR)
rxn10873 | Phosphatidylglycine Synthase (SA) 2 | Glycine + 0.02 CDPdiacylglycerol (Saureus) <=> CMP + H+ + 0.02 Phosphatidylglycine_SA2 | BiGG PGLYSA_SA2; not balanced as written (CPDFORMERROR)
rxn10874 | Phosphatidylglycerol phosphate phosphatase (Saureus) | H2O + 0.02 Phosphatidylglycerophosphate (Saureus) <=> Phosphate + 0.02 Phosphatidylglycerol (Saureus) | BiGG PGPP_SA; not balanced as written (CPDFORMERROR)
rxn10875 | Phosphatidylglycerol synthase (Saureus) | Glycerol-3-phosphate + 0.02 CDPdiacylglycerol (Saureus) <=> CMP + H+ + 0.02 Phosphatidylglycerophosphate (Saureus) | BiGG PGSA_SA; not balanced as written (CPDFORMERROR)
rxn10876 | Phosphatidylleucine Synthase (SA) 2 | L-Leucine + 0.02 CDPdiacylglycerol (Saureus) <=> CMP + H+ + 0.02 Phosphatidylleucine_SA2 | BiGG PLEUSA_SA2; not balanced as written (CPDFORMERROR)
rxn10877 | Phosphatidyllysine Synthase (SA) 2 | L-Lysine + 0.02 CDPdiacylglycerol (Saureus) <=> CMP + H+ + 0.02 Phosphatidyllysine_SA2 | BiGG PLYSSA_SA2; not balanced as written (CPDFORMERROR)
rxn10878 | Pyruvate Oxidase (2) | H2O + 1.5 O2 + Phosphate + Pyruvate + H+ <=> CO2 + 2 H2O2 + Acetylphosphate | dG'0 -23.0 +/- 1.3 kcal/mol (Group contribution); BiGG POX2
rxn10879 | Phosphatidylserine decarboxylase (Saureus) | H+ + 0.02 phosphatidylserine (Saureus) <=> CO2 + 0.02 Phosphatidylethanolamine (Saureus) | BiGG PSD_SA; not balanced as written (CPDFORMERROR)
rxn10880 | Phosphatidylserine syntase (Saureus) | L-Serine + 0.02 CDPdiacylglycerol (Saureus) <=> CMP + H+ + 0.02 phosphatidylserine (Saureus) | BiGG PSSA_SA; not balanced as written (CPDFORMERROR)
rxn10881 | streptomycin 3"-adenylyltransferase | ATP + H+ + Streptomycin <=> PPi + 3"-Adenylylstreptomycin | BiGG S3AdT; not balanced as written (CPDFORMERROR)
rxn10882 | Free Fatty Acid composition for SA | 10.1 Palmitate + 7.7 fa11 + 18.1 fa12 + 19.3 fa3 + 32.7 fa4 + 4.7 fa6 <=> SA Free Fatty Acids | BiGG SA_free_FA; not balanced as written (CPDFORMERROR)
rxn10887 | Tag O reaction for initiation of teichoic acid | 2 H2O + UDP-N-acetylglucosamine => Phosphate + 2 H+ + UMP + N-Acetyl-D-glucosamine | BiGG TAGO
rxn10888 | glycerol teichoic acid synthesis (no sub, n=25) | N-Acetyl-D-glucosamine + 25 CDPglycerol + UDP-N-acetyl-D-mannosamine <=> UDP + 25 CMP + 26 H+ + glycerol teichoic acid (n=25), unlinked, | BiGG TECA1S; not balanced as written (CPDFORMERROR)
rxn10889 | glycerol techoic acid synthesis (D-ala, n=25) | 25 ATP + 25 D-Alanine + N-Acetyl-D-glucosamine + 25 CDPglycerol + UDP-N-acetyl-D-mannosamine <=> 25 PPi + UDP + 25 AMP + 25 CMP + 26 H+ + glycerol teichoic acid (n=25), unlinked, unsubstituted | BiGG TECA2S; not balanced as written (CPDFORMERROR)
rxn10890 | glycerol teichoic acid synthesis (n=25, glucose sub) | 25 UDP-glucose + N-Acetyl-D-glucosamine + 25 CDPglycerol + UDP-N-acetyl-D-mannosamine <=> 26 UDP + 25 CMP + 51 H+ + glycerol teichoic acid (n=25), unlinked, D-ala substituted | BiGG TECA3S; not balanced as written (CPDFORMERROR)
rxn10893 | UDPglucose:1,2-diacylglycerol 3-D-glucosyltransferase | 50 UDP-glucose + 1,2-Daicylglycerol (Saureus) <=> 50 UDP + Glcbeta1->3acyl2Gro | BiGG UDPG12dgrGT_SA2; not balanced as written (CPDFORMERROR)
rxn10894 | UDPglucose:3g12dgr 3-D-glucosyltransferase 2 | 50 UDP-glucose + Glcbeta1->3acyl2Gro <=> 50 UDP + Diglucosyl-diacylglycerol (SA) 2 | BiGG UDPG3g12dgrGT_SA2; not balanced as written (CPDFORMERROR)
rxn10900 | LDH_D1 | D-Lactate + Menaquinone6 <=> Pyruvate + Menaquinol6 | also called D-lactatedehydrogenase
rxn10905 | LPADSS_HP | lipidX-HP + u2ga-HP <=> UDP + 2 H+ + lipidA-HP | also called lipidA-HPdisaccaridesynthase; not balanced as written (CPDFORMERROR)
rxn10909 | RFA_HP | 2 UDP-glucose + UDP-galactose + ADP-D-glycero-D-manno-heptose + ADP-L-glycero-D-manno-heptose + KDO-lipidIV-A-HP + ADP-L-glycero-D-manno-heptose-7-phosphate <=> 3 ADP + 3 UDP + core-lps-hp | also called FormationoflipidAandsugarcoreforHpyloriLPS; not balanced as written (CPDFORMERROR)
rxn10913 | U2GAAT | UDP-glucosamine + R-3-Hydroxyoctadecanoyl-acyl-carrierprotein- <=> ACP + UDP-2-hydroxyoctadecanoyl-D-glucosamine | not balanced as written (CPDFORMERROR)
rxn10920 | LPSSYN_HP | UDP-glucose + 2 UDP-N-acetylglucosamine + 2 UDP-galactose + 3 GDP-L-fucose + ADP-D-glycero-D-manno-heptose + core-lps-hp <=> ADP + 5 UDP + 3 GDP + LipopolysacharideHpspecific | also called FormationforLPSfromCoreoligosaccharide-LipidAandO-chain; not balanced as written (CPDFORMERROR)
rxn10925 | C190cSN | S-Adenosyl-L-methionine + Octadecenoyl-ACP <=> S-Adenosyl-homocysteine + H+ + 19carboncyclopropane-ACP | not balanced as written (CPDFORMERROR)
rxn10926 | PASYN_HP | Glycerol-3-phosphate + Myristoyl-ACP + 19carboncyclopropane-ACP <=> 2 ACP + PhosphatidicacidHpspecific | also called PhosphatidicacidsynthaseHpspecific; not balanced as written (CPDFORMERROR)
rxn10937 | KAS_HP | NADPH + Myristoyl-ACP + Malonyl-acyl-carrierprotein- <=> NADP + CO2 + 2 H+ + R-3-hydroxypalmitoyl-acyl-carrierprotein- + ACP | also called 3-hydroxy-palmetoyl-ACPsynthesis; not balanced as written (CK|CI:3)
rxn10944 | UNK2 | L-Glutamine + 2 H+ + 4-methylthio 2-oxobutyrate <=> L-Glutamate + L-Methionine | also called 2-keto-4-methylthiobutyratetransamination; not balanced as written (CI:-2)
rxn10954 | Fatty acid biosynthesis (n-C18:0) | 16 NADPH + 15 H+ + Acetoacetyl-ACP + 7 Malonyl-acyl-carrierprotein- <=> 8 H2O + 16 NADP + 7 CO2 + 7 ACP + Octadecanoyl-ACP | BiGG C180SN; also called Fattyacidbiosynthesis-n-C18-0; not balanced as written (CI:1)
rxn10957 | USHD_HP | H2O + UDP-2-3-hydroxyoctadecanoyl-3(3-hydroxypalmetoyl)glucosamine <=> 2 H+ + UMP + lipidX-HP | also called UDP-sugarhydrolase; not balanced as written (CPDFORMERROR)
rxn10966 | NTRARz | H+ + Nitrate + trdrd <=> H2O + Nitrite + trdox | also called nitratereductase-NADPH-TRDRD
rxn10969 | U2GAAT2 | Octadecanoyl-ACP + UDP-2-hydroxyoctadecanoyl-D-glucosamine <=> ACP + u2ga-HP | not balanced as written (CPDFORMERROR)
rxn10972 | RFAC_HP | ATP + ADP-L-glycero-D-manno-heptose <=> ADP + H+ + ADP-L-glycero-D-manno-heptose-7-phosphate | also called RFAC-HP; not balanced as written (CPDFORMERROR)
rxn10981 | FADOX | FADH2 + Menaquinone6 <=> FAD + Menaquinol6
rxn10986 | MOAT_HP | CMP-KDO + lipidA-HP <=> CMP + H+ + KDO-lipidIV-A-HP | also called moat-HP; not balanced as written (CPDFORMERROR)
rxn10988 | UAGAAT_HP | UDP-N-acetylglucosamine + R-3-hydroxypalmitoyl-acyl-carrierprotein- <=> ACP + UDP-3-O--3-hydroxypalmetoyl-N-acetylglucosamine | also called UDP-N-acetylglucosamineacyltransferase; not balanced as written (CPDFORMERROR)
rxn10994 | KAS_HP2 | NADPH + H+ + Malonyl-acyl-carrierprotein- + Palmitoyl-ACP <=> NADP + CO2 + ACP + R-3-Hydroxyoctadecanoyl-acyl-carrierprotein- | also called 3-hydroxy-octadecanoyl-ACPsynthesis; not balanced as written (CI:1)
rxn10996 | UAGDP2 | UTP + H+ + D-Glucosamine1-phosphate <=> PPi + UDP-glucosamine | also called UDP-glucosaminediphosphorylase
rxn11004 | AKO | H2O + FAD + 2-Oxoglutarate => CO2 + Succinate + FADH2 | also called a-ketoglutarateoxidase
rxn11005 | DAGK_HP | ATP + 1-2-DiacylglycerolHpspecific <=> ADP + H+ + PhosphatidicacidHpspecific | also called DiacylglycerolkinaseHpspecific; not balanced as written (CPDFORMERROR)
rxn11012 | U23GAAT_HP | R-3-Hydroxyoctadecanoyl-acyl-carrierprotein- + UDP-3-O-3-hydroxypalmetoyl-D-glucosamine <=> H+ + ACP + UDP-2-3-hydroxyoctadecanoyl-3(3-hydroxypalmetoyl)glucosamine | also called UDP-3-O--3-hydroxypalmetoylglycosamineacyltransferase; not balanced as written (CPDFORMERROR)
rxn11015 | CLPNS_HP | 2 PhosphatidylglycerolHpspecific <=> Glycerol + Cardiolipin-Hpylori | also called CardiolipinSynthase-Hpi; not balanced as written (CPDFORMERROR)
rxn11020 | UHGADA_HP | H2O + UDP-3-O--3-hydroxypalmetoyl-N-acetylglucosamine <=> Acetate + UDP-3-O-3-hydroxypalmetoyl-D-glucosamine | also called UDP-3-O-acetylglucosaminedeacetylase; not balanced as written (CPDFORMERROR)
rxn11023 | rbs_5 | O2 + 1,2-dihydroxy-3-keto-5-methylthiopentene <=> Formate + 4-methylthio 2-oxobutyrate + HCOO- | not balanced as written (CPDFORMERROR)
rxn11024 | rbs_6 | O2 + 1,2-dihydroxy-3-keto-5-methylthiopentene <=> Formate + CO + 3-Methylthiopropionate + HCOO- | not balanced as written (CPDFORMERROR)
rxn11025 | rbs_7 | NADPH + H+ + 1,3-biphosphoglycerate <=> NADP + Phosphate + Glyceraldehyde3-phosphate | not balanced as written (CPDFORMERROR)
rxn11026 | carbamoyl-phosphate synthase small chain | H2O + 2 ATP + CO2 + L-Glutamine => 2 ADP + Phosphate + L-Glutamate + Carbamoylphosphate | also called carbamoyl-phosphate synthase large chain; not balanced as written (MI:H:-1/O:1|CI:-3)
rxn11027 | rbs_23 | 2,3-dihydroxy-3-isovalerate <=> H2O + 3-Methyl-2-oxobutanoate | not balanced as written (CPDFORMERROR)
rxn11029 | rbs_26 | NADH + 2,5-diketo-3-deoxygluconate <=> NAD + 2-keto-3-deoxygluconate | not balanced as written (CPDFORMERROR)
rxn11031 | rbs_28 | NADPH + ALCTT <=> NADP + 2,3-dihydroxy-3-isovalerate | not balanced as written (CPDFORMERROR)
rxn11035 | rbs_53 | FAD + 2-Methylbutyryl-CoA <=> FADH2 + tigyl-CoA | not balanced as written (CPDFORMERROR)
rxn11036 | rbs_64 | H2O + ATP + CO2 + Dimethylacryloyl-CoA <=> ADP + Phosphate + 2 H+ + 3-Methylglutaconyl-CoA
rxn11037 | rbs_68 | H2O + 3-phosphoadenylylsulfate + trdrd <=> Sulfite + trdox + adenosine-3,5-biphosphate | not balanced as written (CPDFORMERROR)
rxn11038 | rbs_76 | 5-enolpyruvyl-3-phosphoshikimate <=> Phosphate + Chorismate | not balanced as written (CPDFORMERROR)
rxn11041 | rbs_86 | CoA + a beta-ketoacyl-CoA(n) <=> Acetyl-CoA + an acyl-CoA(n-2) | not balanced as written (CPDFORMERROR)
rxn11042 | rbs_89 | ATP + CoA + a fatty-acid(n) <=> PPi + AMP + an acyl-CoA(n) | not balanced as written (CPDFORMERROR)
rxn11043 | rbs_90 | NAD + a L-3-hydroxyacyl-CoA(n) <=> NADH + a beta-ketoacyl-CoA(n) | not balanced as written (CPDFORMERROR)
rxn11044 | rbs_94 | H2O + a trans-enoyl-CoA(n) <=> a L-3-hydroxyacyl-CoA(n) | not balanced as written (CPDFORMERROR)
rxn11047 | rbs_119 | Acetyl-CoA + tetrahydrodipicolinate <=> CoA + N-acetyl-L-2-amino-6-oxopimelase | not balanced as written (CPDFORMERROR)
rxn11049 | rbs_121 | H2O + acyl-ACP(n) <=> Carboxylic acid + ACP | not balanced as written (CPDFORMERROR)
rxn11050 | rbs_122 | Malonyl-acyl-carrierprotein- + acyl-ACP(n) <=> CO2 + ACP + beta-keto-acyl-ACP(n+2) | not balanced as written (CPDFORMERROR)
rxn11052 | rbs_132 | ADP + 1,3-biphosphoglycerate <=> ATP + 3-Phosphoglycerate | not balanced as written (CPDFORMERROR)
rxn11053 | rbs_136 | ADP-D-glucose + amylose(n-1) <=> ADP + Amylose | not balanced as written (CPDFORMERROR)
rxn11054 | rbs_141 | ATP + Glucose-1-phosphate <=> ADP + ADP-D-glucose | not balanced as written (CPDFORMERROR)
rxn11055 | rbs_149 | H2O + amylopectin(n) <=> D-Glucose + amylopectin(n-1) | not balanced as written (CPDFORMERROR)
rxn11056 | rbs_150 | H2O + amylopectin(n) <=> maltodextrin(m) + amylopectin(n-m) | not balanced as written (CPDFORMERROR)
rxn11057 | rbs_151 | H2O + amylopectin(n) <=> Maltose + amylopectin(n-2) | not balanced as written (CPDFORMERROR)
rxn11058 | rbs_152 | H2O + amylose(n) <=> D-Glucose + amylose(n-1) | not balanced as written (CPDFORMERROR)
rxn11059 | rbs_153 | H2O + amylose(n) <=> maltodextrin(m) + amylose(n-m) | not balanced as written (CPDFORMERROR)
rxn11060 | rbs_154 | H2O + amylose(n) <=> Maltose + amylose(n-2) | not balanced as written (CPDFORMERROR)
rxn11061 | rbs_156 | FAD + an acyl-CoA(n) <=> FADH2 + a trans-enoyl-CoA(n) | not balanced as written (CPDFORMERROR)
rxn11062 | rbs_159 | apo-ACP <=> ACP | not balanced as written (MI:C:11/H:21/N:2/O:6/P:1/S:1|CI:-2)
rxn11065 | rbs_162 | H2O + arbitin-6-phoshate <=> D-glucose-6-phosphate + Quinol | not balanced as written (CPDFORMERROR)
rxn11071 | rbs_192 | NADPH + beta-keto-acyl-ACP(n+2) <=> NADP + D-3-hydroxy-acyl-ACP(n+2) | not balanced as written (CPDFORMERROR)
rxn11072 | rbs_193 | BglP-EIIA + HPr-His15-phosphate <=> BglP-EIIA-phosphate + HPr | not balanced as written (CPDFORMERROR)
rxn11073 | rbs_194 | BglP-EIIBC + BglP-EIIA-phosphate <=> BglP-EIIBC-phosphate + BglP-EIIA | not balanced as written (CPDFORMERROR)
rxn11074 | rbs_195 | BglP-EIIA-phosphate + Mal-EIIBC <=> BglP-EIIA + Mal-EIIBC-phosphate | not balanced as written (CPDFORMERROR)
rxn11075 | rbs_196 | BglP-EIIA-phosphate + SacP-EIIBC <=> BglP-EIIA + SacP-EIIBC-phosphate | not balanced as written (CPDFORMERROR)
rxn11076 | rbs_197 | BglP-EIIA-phosphate + Tre-EIIBC <=> BglP-EIIA + Tre-EIIBC-phosphate | not balanced as written (CPDFORMERROR)
rxn11083 | rbs_223 | D-3-hydroxy-acyl-ACP(n+2) <=> H2O + trans-Delta-enoyl-acyl-ACP(n+2) | not balanced as written (CPDFORMERROR)
rxn11084 | rbs_231 | Putrescine + decarboxy-S-adenosyl-L-methionine <=> 5-Methylthioadenosine + Spermidine | not balanced as written (CPDFORMERROR)
rxn11089 | rbs_242 | Phosphate + Deoxyuridine <=> Thymine + deoxyribose-1-phosphate | not balanced as written (MI:C:1/H:2)
rxn11090 | rbs_263 | NAD + Phosphate + Glyceraldehyde3-phosphate <=> NADH + H+ + 1,3-biphosphoglycerate | not balanced as written (CPDFORMERROR)
rxn11091 | rbs_265 | NAD + dihydroorotate <=> NADH + Orotate | not balanced as written (CPDFORMERROR)
rxn11092 | rbs_278 | ATP + ribose-5-phosphate => ADP + PRPP | dG'0 -210.7 +/- 1.6 kcal/mol (dGPredictor); not balanced as written (MI:H:-1/O:3/P:1|CI:-2)
rxn11094 | rbs_296 | HPr-His15-phosphate + FruA-EIIA <=> HPr + FruA-EIIA-phosphate | not balanced as written (CPDFORMERROR)
rxn11095 | rbs_297 | FruA-EIIA-phosphate + FruA-EIIBC <=> FruA-EIIA + FruA-EIIBC-phosphate | not balanced as written (CPDFORMERROR)
rxn11105 | rbs_319 | H2O + glycogen(n) <=> D-Glucose + glycogen(n-1) | not balanced as written (CPDFORMERROR)
rxn11106 | rbs_320 | H2O + glycogen(n) <=> Maltodextrin + glycogen(n-m) | not balanced as written (CPDFORMERROR)
rxn11107 | rbs_321 | H2O + glycogen(n) <=> Maltose + glycogen(n-2) | not balanced as written (CPDFORMERROR)
rxn11108 | rbs_338 | ATP + HPr <=> ADP + HPr-Ser46-phosphate | not balanced as written (CPDFORMERROR)
rxn11109 | rbs_339 | Phosphate + HPr-Ser46-phosphate <=> PPi + HPr | not balanced as written (CPDFORMERROR)
rxn11111 | rbs_352 | HYXN + Ribose 1-phosphate => Phosphate + L-Inositol | not balanced as written (MI:C:4/N:4/O:-1)
rxn11112 | rbs_363 | ATP + L-Alanine + tRNA(Ala) <=> PPi + AMP + L-alanyl-tRNA(ala) | not balanced as written (CPDFORMERROR)
rxn11113 | rbs_369 | H2O + L-Arginine => Agmatine + H2CO3
rxn11115 | rbs_375 | ATP + L-Aspartate + tRNA(Asp) <=> PPi + AMP + L-aspartyl-tRNA(asp) | not balanced as written (CPDFORMERROR)
rxn11117 | rbs_385 | O2 + L-Cysteine <=> H+ + cysteine-sulfinic acid | not balanced as written (CI:2)
rxn11118 | rbs_386 | 2 L-Cysteine => 2 H+ + L-Cystine | dG'0 -11.2 +/- 1.6 kcal/mol (dGPredictor); not balanced as written (CI:-2)
rxn11120 | rbs_388 | HPr-His15-phosphate + Lev-EIIA <=> HPr + Lev-EIIA-phosphate | not balanced as written (CPDFORMERROR)
rxn11121 | rbs_389 | Lev-EIIBCD + Lev-EIIA-phosphate <=> Lev-EIIBCD-phosphate + Lev-EIIA | not balanced as written (CPDFORMERROR)
rxn11122 | rbs_399 | ATP + tRNA(Gly) + L-glycine <=> PPi + AMP + Glycyl-tRNA(Gly) | not balanced as written (CPDFORMERROR)
rxn11123 | rbs_400 | Lipoylprotein + L-glycine <=> CO2 + S-Aminomethyldihydrolipoylprotein | not balanced as written (CPDFORMERROR)
rxn11125 | rbs_406 | HPr-His15-phosphate + Lic-EIIA <=> HPr + Lic-EIIA-phosphate | not balanced as written (CPDFORMERROR)
rxn11126 | rbs_407 | Lic-EIIA-phosphate + Lic-EIIBC <=> Lic-EIIA + Lic-EIIBC-phosphate | not balanced as written (CPDFORMERROR)
rxn11128 | rbs_409 | H2O + lichenan 6-phoshate <=> D-Glucose + D-glucose-6-phosphate | not balanced as written (CPDFORMERROR)
rxn11129 | rbs_416 | H2O + 10-Formyltetrahydrofolate + L-Methionyl-tRNA <=> Tetrahydrofolate + 10-formylmethionyl-tRNA(met) | not balanced as written (CPDFORMERROR)
rxn11130 | rbs_429 | NAD + L-Threonine <=> NADH + H+ + 2-Amino-acetoacetate | dG'0 8.7 +/- 0.7 kcal/mol (eQuilibrator)
rxn11139 | rbs_450 | Phosphate + Maltose <=> D-Glucose + Glucose-1-phosphate | dG'0 0.9 +/- 0.0 kcal/mol (openTECR)
rxn11141 | rbs_452 | HPr-His15-phosphate + Man-EIIA <=> HPr + Man-EIIA-phosphate | not balanced as written (CPDFORMERROR)
rxn11142 | rbs_453 | Man-EIIA-phosphate + Man-EIIBC <=> Man-EIIA + Man-EIIBC-phosphate | not balanced as written (CPDFORMERROR)
rxn11145 | rbs_457 | HPr-His15-phosphate + Mani-EIIA <=> HPr + Mani-EIIA-phosphate | not balanced as written (CPDFORMERROR)
rxn11146 | rbs_458 | Mani-EIIA-phosphate + Mani-EIIBC <=> Mani-EIIA + Mani-EIIBC-phosphate | not balanced as written (CPDFORMERROR)
rxn11148 | rbs_461 | 0.5 O2 + Menaquinol <=> H2O + mql7
rxn11155 | rbs_475 | L-Glutamate + N-acetyl-L-2-amino-6-oxopimelase <=> 2-Oxoglutarate + N-acetyl-LL-2,6-diaminopimelate | not balanced as written (CPDFORMERROR)
rxn11157 | rbs_487 | N-Carbamoyl-L-aspartate <=> H2O + dihydroorotate | not balanced as written (CPDFORMERROR)
rxn11159 | rbs_492 | 3 NADH + Nitrate => H2O + 3 NAD + Nitrite | not balanced as written (CI:4)
rxn11160 | rbs_493 | H+ + Nitrate + Menaquinol <=> H2O + Nitrite + mql7
rxn11162 | rbs_500 | Homocysteine + O-Acetyl-L-serine => Acetate + H+ + Cystathionine
rxn11163 | rbs_509 | Phosphate + amylose(n-1) <=> Glucose-1-phosphate + Amylose | not balanced as written (CPDFORMERROR)
rxn11164 | rbs_510 | HPr + phosphate-EI <=> HPr-His15-phosphate + EI | not balanced as written (CPDFORMERROR)
rxn11165 | rbs_511 | Phosphoenolpyruvate + 3-phosphoshikimate <=> Phosphate + 5-enolpyruvyl-3-phosphoshikimate | not balanced as written (CPDFORMERROR)
rxn11166 | rbs_513 | Phosphoenolpyruvate + EI <=> Pyruvate + phosphate-EI | not balanced as written (CPDFORMERROR)
rxn11168 | rbs_526 | HPr-His15-phosphate + PtsG-EIIA <=> HPr + PtsG-EIIA-phosphate | not balanced as written (CPDFORMERROR)
rxn11169 | rbs_527 | Mal-EIIBC + PtsG-EIIA-phosphate <=> Mal-EIIBC-phosphate + PtsG-EIIA | not balanced as written (CPDFORMERROR)
rxn11170 | rbs_528 | PtsG-EIIBC + PtsG-EIIA-phosphate <=> PtsG-EIIBC-phosphate + PtsG-EIIA | not balanced as written (CPDFORMERROR)
rxn11171 | rbs_529 | SacP-EIIBC + PtsG-EIIA-phosphate <=> SacP-EIIBC-phosphate + PtsG-EIIA | not balanced as written (CPDFORMERROR)
rxn11172 | rbs_530 | Tre-EIIBC + PtsG-EIIA-phosphate <=> Tre-EIIBC-phosphate + PtsG-EIIA | not balanced as written (CPDFORMERROR)
rxn11174 | rbs_533 | Pyruvate + L-Glutamate <=> 2-Oxoglutarate + D-Alanine | dG'0 -0.2 +/- 0.2 kcal/mol (openTECR)
rxn11177 | rbs_543 | S-Adenosyl-L-methionine <=> CO2 + decarboxy-S-adenosyl-L-methionine | not balanced as written (CPDFORMERROR)
rxn11180 | rbs_551 | S-sulfocysteine <=> L-Cysteine | not balanced as written (MI:H:1/O:-3/S:-1|CI:1)
rxn11183 | rbs_562 | O2 + FMNH2 + sulfonate <=> H2O + FMN + Sulfite | not balanced as written (CPDFORMERROR)
rxn11185 | rbs_566 | H2O + tigyl-CoA <=> 2-methyl-3-hydroxy-butyryl-CoA | not balanced as written (CPDFORMERROR)
rxn11186 | rbs_567 | NADH + trans-Delta-enoyl-acyl-ACP(n+2) <=> NAD + acyl-ACP(n+2) | not balanced as written (CPDFORMERROR)
rxn11187 | rbs_568 | NADPH + trans-Delta-enoyl-acyl-ACP(n+2) <=> NADP + acyl-ACP(n+2) | not balanced as written (CPDFORMERROR)
rxn11189 | rbs_580 | Urate => CO2 + Allantoin | not balanced as written (MI:H:2/O:2)
rxn11192 | rbs_594 | HPr-His15-phosphate + YpqE-EIIA <=> HPr + YpqE-EIIA-phosphate | not balanced as written (CPDFORMERROR)
rxn11193 | rbs_595 | Mal-EIIBC + YpqE-EIIA-phosphate <=> Mal-EIIBC-phosphate + YpqE-EIIA | not balanced as written (CPDFORMERROR)
rxn11194 | rbs_596 | SacP-EIIBC + YpqE-EIIA-phosphate <=> SacP-EIIBC-phosphate + YpqE-EIIA | not balanced as written (CPDFORMERROR)
rxn11195 | rbs_597 | Tre-EIIBC + YpqE-EIIA-phosphate <=> Tre-EIIBC-phosphate + YpqE-EIIA | not balanced as written (CPDFORMERROR)
rxn11196 | acetyl-CoA carboxylase carboxyl transferase subunit alpha | H2O + ATP + CO2 + Acetyl-CoA <=> ADP + Phosphate + 2 H+ + Malonyl-CoA | BiGG HFA1; also called Acetyl-CoA carboxylase; acetyl-CoA carboxylase carboxyl transferase subunit beta
rxn11197 | acyl carrier protein phosphodiesterase | H2O + ACP <=> Phosphopantetheine | not balanced as written (MI:H:-3/O:-1/R:-1)
rxn11198 | holo-[acyl-carrier protein] synthase | CoA <=> Adenosine 3-5-bisphosphate + ACP | not balanced as written (MI:H:1/O:1/R:1|CI:-2)
rxn11199 | adenylate kinase | ADP => ATP + AMP | dG'0 -340.9 +/- 1.6 kcal/mol (dGPredictor); not balanced as written (MI:C:-10/H:-12/N:-5/O:-10/P:-2|CI:3)
rxn11202 | Aminotransferase | L-Tryptophan + 4MOP <=> L-Leucine + Indolepyruvate
rxn11203 | Aminotransferase | L-Tryptophan + 3MOP <=> Indolepyruvate + L-Isoleucine
rxn11204 | Aminotransferase | L-Tryptophan + 4-methylthio 2-oxobutyrate => L-Methionine + p-hydroxyphenylpyruvate | not balanced as written (MI:C:-2/H:-1/N:-1/O:1)
rxn11205 | Aminotransferase | L-Tryptophan + p-hydroxyphenylpyruvate <=> L-Tyrosine + Indolepyruvate
rxn11206 | Aminotransferase | L-Tyrosine + 4MOP <=> L-Leucine + p-hydroxyphenylpyruvate | dG'0 0.0 +/- 0.7 kcal/mol (eQuilibrator)
rxn11207 | Aminotransferase | L-Tyrosine + 3MOP <=> L-Isoleucine + p-hydroxyphenylpyruvate
rxn11209 | Aminotransferase | L-Phenylalanine + 4MOP <=> L-Leucine + Phenylpyruvate | dG'0 -0.1 +/- 0.7 kcal/mol (eQuilibrator)
rxn11210 | Aminotransferase | L-Phenylalanine + 3MOP <=> Phenylpyruvate + L-Isoleucine